PpGpp biosynthesis in Yersinia enterocolitica serotype O:8 / biotype 1B (strain NCTC 13174 / 8081)

Class: Purine metabolism

Sub-pathway: ppGpp from GTP
Step 2 of 2: Guanosine-5'-triphosphate,3'-diphosphate pyrophosphatase, gene gppA (YE0165), UniProt A1JI66, EC 3.6.1.40
  guanosine 3'-diphosphate 5'-triphosphate + H2O = guanosine 3',5'-bis(diphosphate) + phosphate + H(+) [RHEA:13073]
  Evidence for the pathway: by sequence model
